Organism: Bordetella bronchiseptica (strain ATCC BAA-588 / NCTC 13252 / RB50) (Alcaligenes bronchisepticus)

Sub-pathway: isopentenyl diphosphate from 1-deoxy-D-xylulose 5-phosphate
Step 1 of 6: 1-deoxy-D-xylulose 5-phosphate reductoisomerase, gene dxr (BB2611), UniProt Q7WJ88, EC 1.1.1.267
  1-deoxy-D-xylulose 5-phosphate + NADPH + H(+) => 2-C-methyl-D-erythritol 4-phosphate + NADP(+) [RHEA:13717]
  Cofactors: Mg(2+), Mn(2+)
  Function: Catalyzes the NADPH-dependent rearrangement and reduction of 1-deoxy-D-xylulose-5-phosphate (DXP) to 2-C-methyl-D-erythritol 4-phosphate (MEP).
  Evidence for the pathway: by sequence model
Step 2 of 6: 2-C-methyl-D-erythritol 4-phosphate cytidylyltransferase, gene ispD (BB3817), UniProt Q7WCW3, EC 2.7.7.60
  2-C-methyl-D-erythritol 4-phosphate + CTP + H(+) = 4-CDP-2-C-methyl-D-erythritol + diphosphate [RHEA:13429]
  Evidence for the pathway: by sequence model
Step 3 of 6: 4-diphosphocytidyl-2-C-methyl-D-erythritol kinase, gene ispE (BB0900), UniProt Q7WNY5, EC 2.7.1.148
  4-CDP-2-C-methyl-D-erythritol + ATP = 4-CDP-2-C-methyl-D-erythritol 2-phosphate + ADP + H(+) [RHEA:18437]
  Evidence for the pathway: by sequence model
Step 4 of 6: 2-C-methyl-D-erythritol 2,4-cyclodiphosphate synthase, gene ispF (BB3816), UniProt Q7WCW4, EC 4.6.1.12
  4-CDP-2-C-methyl-D-erythritol 2-phosphate = 2-C-methyl-D-erythritol 2,4-cyclic diphosphate + CMP [RHEA:23864]
  Cofactors: a divalent metal cation
  Function: Involved in the biosynthesis of isopentenyl diphosphate (IPP) and dimethylallyl diphosphate (DMAPP), two major building blocks of isoprenoid compounds. Catalyzes the conversion of 4-diphosphocytidyl-2-C-methyl-D-erythritol 2-phosphate (CDP-ME2P) to 2-C-methyl-D-erythritol 2,4-cyclodiphosphate (ME-CPP) with a corresponding release of cytidine 5-monophosphate (CMP).
  Evidence for the pathway: by sequence model
Step 5 of 6: 4-hydroxy-3-methylbut-2-en-1-yl diphosphate synthase (flavodoxin), gene ispG (BB3176), UniProt Q7WHN0, EC 1.17.7.3
  (2E)-4-hydroxy-3-methylbut-2-enyl diphosphate + oxidized [flavodoxin] + H2O + 2 H(+) = 2-C-methyl-D-erythritol 2,4-cyclic diphosphate + reduced [flavodoxin] [RHEA:43604]
  Cofactors: [4Fe-4S] cluster
  Evidence for the pathway: by sequence model
Step 6 of 6: 4-hydroxy-3-methylbut-2-enyl diphosphate reductase, gene ispH (BB3256), UniProt Q7WHF2, EC 1.17.7.4
  isopentenyl diphosphate + 2 oxidized [2Fe-2S]-[ferredoxin] + H2O = (2E)-4-hydroxy-3-methylbut-2-enyl diphosphate + 2 reduced [2Fe-2S]-[ferredoxin] + 2 H(+) [RHEA:24488]
  dimethylallyl diphosphate + 2 oxidized [2Fe-2S]-[ferredoxin] + H2O = (2E)-4-hydroxy-3-methylbut-2-enyl diphosphate + 2 reduced [2Fe-2S]-[ferredoxin] + 2 H(+) [RHEA:24825]
  Cofactors: [4Fe-4S] cluster
  Evidence for the pathway: by sequence model

Pathway: isopentenyl diphosphate biosynthesis via DXP pathway (isoprenoid biosynthesis) in Bordetella bronchiseptica (strain ATCC BAA-588 / NCTC 13252 / RB50) (Alcaligenes bronchisepticus).
